Microsome membrane
Organism: Homo sapiens
Source: TopDB, membrane

Members (4):
1. ALDH3A2, HMOX2, PGRMC1, UGT2B10